MNXR205895: reaction in the MetaNetX namespace

Reaction: 2-Linoleoylglycerophosphoethanolamine + cholesterol ester = cholesterol + 1,2-distearoylphosphatidylethanolamine
Not balanced or not checked.

The same reaction in each source database:
- VMH LCAT19e: cholesterol + phosphatidylethanolamine => cholesterol ester + 2-Linoleoylglycerophosphoethanolamine
